Idoxuridine (JP19/USP/INN)
KEGG drug D00342
Also called: Dendrid (TN); Herplex (TN)

## Properties
  Formula: C9H11IN2O5
  Exact mass: 353.9713
  Mol weight: 354.10

## Efficacy
  Antiviral, DNA polymerase inhibitor

## Targets
  Herpesvirus DNA polymerase

## Pathways of the targets
  Viral replication (ko03240)

## Class
  Antiviral
  DG02840  Anti-herpesvirus agent

## Classification
  Anatomical Therapeutic Chemical (ATC) classification > D DERMATOLOGICALS > D06 ANTIBIOTICS AND CHEMOTHERAPEUTICS FOR DERMATOLOGICAL USE > D06B CHEMOTHERAPEUTICS FOR TOPICAL USE > D06BB Antivirals > D06BB01 Idoxuridine
  Anatomical Therapeutic Chemical (ATC) classification > J ANTIINFECTIVES FOR SYSTEMIC USE > J05 ANTIVIRALS FOR SYSTEMIC USE > J05A DIRECT ACTING ANTIVIRALS > J05AB Nucleosides and nucleotides excl. reverse transcriptase inhibitors > J05AB02 Idoxuridine
  Anatomical Therapeutic Chemical (ATC) classification > S SENSORY ORGANS > S01 OPHTHALMOLOGICALS > S01A ANTIINFECTIVES > S01AD Antivirals > S01AD01 Idoxuridine
  Drug groups > Antiviral > DG02840  Anti-herpesvirus agent
  Antimicrobials > Antivirals > Genome replication inhibitor > Herpesvirus DNA polymerase inhibitor
  Antimicrobials abbreviations > Antivirals > Genome replication inhibitor > Herpesvirus DNA polymerase inhibitor
  Drugs listed in the Japanese Pharmacopoeia > Chemicals

## Comment
  ATC code: D06BB01 J05AB02 S01AD01

## Cross-references
  CAS: 54-42-2
  PubChem: 7847408
  PDB-CCD: ID2[PDBj]
  LigandBox: D00342
  J-GLOBAL: J4.490C
